Text mining of the figure suggests these Homo sapiens genes: HDAC9, HDAC1, HDAC2, HDAC3, HDAC8, HDAC4, HDAC5, HDAC7, HDAC6, HDAC10, SIRT1, SIRT2, SIRT3, SIRT4, SIRT5, SIRT6, SIRT7, HDAC11, FFAR2, FOXP3, NELFCD, IL22, IL17A, FFAR3, ACE2, SARS1, SARS2

Caption: Mechanisms of SCFA-mediated antiviral activity (by Figdraw). Gut commensal bacteria produce SCFAs when metabolizing indigestible carbohydrates. These SCFAs can activate type I interferon expression through a GPR43-dependent pathway or enhance virus recognition via the RIG-1 signaling pathway, while also promoting the production of specific antibodies by immune cells. Tregs, T regulatory cells; SCFAs, short-chain fatty acids; HDACs, histone deacetylases; GPR41, G-protein coupled receptor 41; GPR43, G-protein coupled receptor 43; ILC2, type 2 innate lymphoid cells; IL, interleukin; ↓, decrease; ↑, increase
Paper: Recent insights and advances in gut microbiota's influence on host antiviral immunity. Ying Liu, et al. Front Microbiol. 2025;16(NA). PMC11903723, F2
Pathway figure: SCFA-mediated antiviral activity (by Figdraw)
